Pathway figure: Configuring a robust nervous system with Fat cadherins
Paper: Configuring a robust nervous system with Fat cadherins. Evelyn C. Avilés, et al. Semin Cell Dev Biol. ;69:91-101. PMC5582996, F1
Text mining of the figure suggests these Homo sapiens genes: APP, DCHS1, FAT2, FAT3, FAT4, HOMER1, ATN1, VASP

Caption: (A) In flies, Ft binds to Ds, and the strength of this interaction is regulated by phosphorylation by the Golgi kinase Fj. Ft binds intracellularly to Discs overgrown (Dco), Lowfat, Fbxl7, Dlish/Vamana and Atrophin (Atro) and its activity is regulated by Approximated (App). Ft/Ds interactions lead to asymmetric distribution of the myosin Dachs, activation of the Hippo pathway and consequently the control of proliferation and tissue polarity. There is no known ligand for Fat-like. However, it signals through binding to the WAVE regulatory complex (WRC) to promote cytoskeleton rearrangements. (B) In flies, the Ft/Ds system is activated along a gradient, extending along the proximal (Px)-distal (Dt) axis of the wing or from the poles (Pl) to the equator (Eq) of the eye. Ft is uniformly expressed, with Ds and Fj in opposing gradients. The resulting gradient of Ft activity results in asymmetric localization of Dachs (D) and hence polarized alignment of cells along this gradient. (C) In vertebrates, the Ft ortholog Fat4 binds to the Ds ortholog Dchs1. Intracellularly, Fat4 binds to the MUPP1-Pals1 complex, and possibly to Atrophin1 and Atrophin 2L (Atn1/2L). Fat2 mediates homophilic interactions, whereas the ligands for Fat1 and Fat3 remain to be elucidated. Fat1 binds to a variety of intracellular molecules, including cytoskeletal regulators such as Ena/VASP, Homer1 and Homer3, and probably WRC, as well as the Atn transcriptional regulators. Fat3 binds to WRC and Ena/VASP. How any of these interactions actually influence polarity remains unclear.
